Pathway figure: Signaling pathways for longevity
Paper: Lessons from C. elegans: Signaling pathways for longevity. Louis R. Lapierre, et al. Trends Endocrinol Metab. ;23(12):637-644. PMC3502657, Figure 2
Possible Homo sapiens genes, matched automatically to the figure's text: MIR7-1, KRI1, KRIT1, PTEN, TCERG1

Caption: Lifespan extension via germline removal, for example by mutation of glp-1/Notch, depends on at least four signaling mechanisms: reduced TOR signaling (likely to regulate autophagy), DAF-16/FOXO regulation, increased steroid signaling via the DAF-36/DAF-9/DAF-12 pathway (which regulates various genes), and increased NHR-80/HNF-4 signaling (which enhances fatty-acid desaturation). Of these mechanisms, the most-studied mechanism is DAF-16/FOXO regulation. Germline-less animals require specific cofactors (not required in daf-2/InR mutants) for activation of DAF-16/FOXO in the nucleus of intestinal cells. DAF-12/FXR, TCER-1/TCERG1, KRI-1/KRIT-1 and PHI-62 all function specifically in germline-less animals, whereas DAF-18/PTEN, SMK-1/SMEK and HSF-1 are common between the insulin/IGF-1 and germline signaling pathways. Cell-nonautonomous regulation of DAF-16/FOXO is also mediated through a microRNA, mir-71, which is produced in neurons.Factors with longevity-promoting effects are in green and those with lifespan-limiting effects are in red. TOR effects are listed in grey to indicate that these links are presently inferred. Transcription factors are in boxes. See text for details.
